Curated chemical-gene interactions, Comparative Toxicogenomics Database
Organism: Rattus norvegicus

The compound results in increased expression of protein:
- Epo, Hif1a, Slc2a1, Vegfa (PMID 31850806)
- Esr1, Esr2, Ncoa1, Ncor2 (PMID 16564422)
- Nfe2l2, Nqo1 (PMID 22606287)
- Ddit3 (PMID 23684743)
- Fis1 (PMID 20164189)
- Hmox1 (PMID 25824035)
- Hspa1a (PMID 18331584)
- Pfkfb3 (PMID 19448625)

The compound results in increased phosphorylation of protein:
- Ccnd1 (PMID 24231000)
- Eif2s1 (PMID 23684743)
- Mapk8 (PMID 18463101)
- Nfkbia (PMID 16421291)

The compound results in increased activity of protein:
- Casp3 (PMID 15725397)
- Dio2 (PMID 17615150)

The compound results in increased localization of protein:
- Gria1, Gria2 (PMID 19674091)

The compound results in increased expression of protein alternative form:
- Opa1 (PMID 20678484)
- Pgr (PMID 16564422)

The compound results in increased cleavage of protein:
- Casp3 (PMID 23684743)

The compound affects the localization of protein:
- Cycs (PMID 15725397)

The compound results in increased stability of protein:
- Epas1 (PMID 23545307)

The compound results in decreased degradation of protein:
- Nfe2l2 (PMID 26598004)

The compound results in decreased expression of mRNA:
- Prkn (PMID 18586549)

The compound results in increased expression of protein modified form:
- Tp53 (PMID 26612707)

The compound results in increased ubiquitination of protein:
- Tp53 (PMID 18463101)

Interactions in context:
- the compound inhibits the reaction [isoborneol results in decreased expression of ABCB1A protein] (PMID 26593909)
- the compound inhibits the reaction [AGT protein results in increased degradation of SYP protein] (PMID 18487452)
- the compound inhibits the reaction [[Curcumin binds to carboxymethyl-chitosan analog] inhibits the reaction [AGT protein modified form results in decreased degradation of TP53 protein]] (PMID 26612707)
- the compound inhibits the reaction [Tetrachlorodibenzodioxin results in increased degradation of and affects the localization of AHR protein] (PMID 10497241)
- the compound inhibits the reaction [Oxygen inhibits the reaction [AQP3 protein results in increased stability of EPAS1 protein]] (PMID 23545307)
- the compound inhibits the reaction [Oxygen inhibits the reaction [AQP5 protein results in increased stability of EPAS1 protein]] (PMID 23545307)
- the compound inhibits the reaction [ARL6IP5 mutant form inhibits the reaction [Morphine results in increased expression of OPRD1 protein]] (PMID 21600884)
- the compound inhibits the reaction [Cadmium Chloride results in decreased expression of ATP1A1 protein] (PMID 10506578)
- the compound inhibits the reaction [Fructose results in decreased expression of CARD6 protein] (PMID 37186242)
- the compound inhibits the reaction [IL1B protein results in increased expression of CCL2 mRNA] (PMID 10541287)
- the compound inhibits the reaction [Dexamethasone results in increased degradation of CCND1 protein] (PMID 16707792)
- Tetrachlorodibenzodioxin inhibits the reaction [the compound results in increased phosphorylation of CCND1 protein] (PMID 24231000)
- the compound inhibits the reaction [[Copper Sulfate co-treated with 2,3,2-tetramine] results in increased degradation of CCS protein] (PMID 12832419)
- the compound inhibits the reaction [Dibutyl Phthalate results in decreased expression of CDH1 protein] (PMID 39461407)
- the compound inhibits the reaction [N-acetylsphingosine results in decreased localization of CEBPB protein] (PMID 15319326)
- the compound inhibits the reaction [Asbestos, Amosite results in increased expression of COL1A1 mRNA] (PMID 11306436)
- the compound inhibits the reaction [Dexamethasone results in increased expression of CYP3A23-3A1 mRNA] (PMID 17083955)
- the compound inhibits the reaction [Dexamethasone results in increased expression of CYP3A23-3A1 protein] (PMID 17083955)
- the compound inhibits the reaction [EGF protein results in increased phosphorylation of RPS6KB1 protein] (PMID 22689575)
- Cycloheximide inhibits the reaction [the compound inhibits the reaction [EGF protein results in increased phosphorylation of RPS6KB1 protein]] (PMID 22689575)
- the compound inhibits the reaction [Doxorubicin results in increased degradation of EP300 protein] (PMID 15767673)
- the compound inhibits the reaction [SIRT6 protein results in decreased expression of EP300 protein] (PMID 27094368)
- the compound inhibits the reaction [methylmercuric chloride results in decreased expression of EPO protein] (PMID 31850806)
- the compound inhibits the reaction [Methylmercury Compounds results in decreased expression of EPO protein] (PMID 32461003)
- the compound inhibits the reaction [Fulvestrant results in increased degradation of ESR1 protein] (PMID 20419096)
- the compound inhibits the reaction [[ponasterone A results in increased expression of PINK1 protein] which results in decreased expression of FIS1 protein] (PMID 20164189)
- the compound promotes the reaction [Hydrogen Peroxide results in increased expression of FOS protein] (PMID 15136564)
- the compound promotes the reaction and affects the localization of [PSMC5 protein binds to GABBR2 protein] (PMID 24482233)
- the compound inhibits the reaction [antofine results in decreased expression of GJA1 protein] (PMID 23403203)
- the compound inhibits the reaction [ioxynil analog results in decreased expression of GJA1 protein] (PMID 20510257)
- the compound inhibits the reaction [ioxynil results in decreased expression of GJA1 protein] (PMID 20510257)
- the compound inhibits the reaction [Tetradecanoylphorbol Acetate results in increased phosphorylation of GJA1 protein] (PMID 15685554)
- the compound inhibits the reaction [Doxorubicin results in increased expression of H2AX protein] (PMID 17875725)
- the compound inhibits the reaction [Etoposide results in increased expression of H2AX protein] (PMID 17875725)
- the compound inhibits the reaction [methylmercuric chloride results in decreased expression of HIF1A protein] (PMID 31850806)
- the compound inhibits the reaction [Methylmercury Compounds results in decreased expression of HIF1A protein] (PMID 32461003)
- [the compound co-treated with Hemin] results in decreased expression of HMOX1 protein (PMID 25824035)
- the compound inhibits the reaction [Hemin results in increased expression of HMOX1 protein] (PMID 25824035)
- the compound promotes the reaction [Hemin results in decreased expression of HMOX1 protein] (PMID 25824035)
- PARK7 protein affects the reaction [the compound results in increased expression of HSPA1A protein] (PMID 18331584)
- the compound inhibits the reaction [Diclofenac promotes the reaction [[IL1B protein co-treated with TNF protein co-treated with IFNG protein] results in increased expression of NOS2 mRNA]] (PMID 19393675)
- the compound inhibits the reaction [Diclofenac promotes the reaction [[TNF protein co-treated with IL1B protein co-treated with IFNG protein] results in increased expression of NOS2 mRNA]] (PMID 23395999)
- the compound inhibits the reaction [[IL1B protein co-treated with TNF protein co-treated with IFNG protein] results in increased expression of NOS2 mRNA] (PMID 19393675)
- the compound inhibits the reaction [[TNF protein co-treated with IL1B protein co-treated with IFNG protein] results in increased expression of NOS2 mRNA] (PMID 23395999)
- the compound inhibits the reaction [Acrylamide results in decreased expression of ITPR3 protein] (PMID 37353096)
- the compound inhibits the reaction [halofuginone results in increased expression of MMP13 mRNA] (PMID 16489207)
- the compound inhibits the reaction [Doxorubicin results in increased degradation of NFAT5 protein] (PMID 17105721)
- the compound affects the reaction [triptolide affects the expression of NFE2L2 protein] (PMID 30926361)
- the compound inhibits the reaction [N-acetylsphingosine results in decreased localization of NFE2L2 protein] (PMID 15319326)
- the compound inhibits the reaction [NFE2L2 protein inhibits the reaction [Streptozocin results in increased expression of USP15 protein]] (PMID 35478295)
- the compound inhibits the reaction [triptolide results in increased ubiquitination of NFE2L2 protein] (PMID 30926361)
- the compound promotes the reaction [sulforaphane results in increased activity of NFE2L2 protein] (PMID 22606287)
- the compound inhibits the reaction [Ammonium Chloride results in increased degradation of NFKBIA protein] (PMID 11923223)
- the compound affects the reaction [Doxorubicin results in increased degradation of NOL3 protein] (PMID 19139834)
- the compound inhibits the reaction [Ammonium Chloride results in increased expression of NOS2 protein] (PMID 11923223)
- the compound inhibits the reaction [tubacin results in decreased expression of and results in increased degradation of NR3C1 mRNA] (PMID 31778773)
- the compound inhibits the reaction [Zinc Sulfate results in decreased stability of PTEN protein] (PMID 20100827)
- the compound inhibits the reaction [Cycloheximide inhibits the reaction [cadmium sulfate results in increased expression of PTGS2 protein]] (PMID 22767315)
- the compound inhibits the reaction [manganese chloride results in increased expression of PTGS2 protein] (PMID 17084486)
- the compound inhibits the reaction [halofuginone affects the localization of RELA protein] (PMID 16489207)
- the compound inhibits the reaction [methylmercuric chloride results in decreased expression of SLC2A1 protein] (PMID 31850806)
- the compound inhibits the reaction [Methylmercury Compounds results in decreased expression of SLC2A1 protein] (PMID 32461003)
- the compound inhibits the reaction [Doxorubicin results in decreased expression of TNNI3 protein] (PMID 19801490)
- the compound inhibits the reaction [Acetaminophen results in increased degradation of TP53 protein] (PMID 16330492)
- the compound results in increased phosphorylation of and results in increased expression of TP53 protein (PMID 18463101)
- the compound inhibits the reaction [methylmercuric chloride results in decreased expression of VEGFA protein] (PMID 31850806)
- the compound inhibits the reaction [Methylmercury Compounds results in decreased expression of VEGFA protein] (PMID 32461003)
- the compound inhibits the reaction [Tetradecanoylphorbol Acetate results in decreased expression of VEGFA mRNA] (PMID 12590138)

Effects on cell and tissue processes:
- the compound inhibits the reaction [Ursodeoxycholic Acid inhibits the reaction [TP53 protein results in increased apoptotic process]], in Hepatocytes, Cells, Cultured (PMID 20807506)
- 1,3-dihydroxy-4,4,5,5-tetramethyl-2-(4-carboxyphenyl)tetrahydroimidazole inhibits the reaction [linsidomine inhibits the reaction [the compound results in increased cell death]], in PC12 Cells (PMID 15725397)
- Ascorbic Acid inhibits the reaction [linsidomine inhibits the reaction [the compound results in increased cell death]], in PC12 Cells (PMID 15725397)
- the compound results in increased cell death, in PC12 Cells (PMID 15725397)
- linsidomine inhibits the reaction [the compound results in increased cell death], in PC12 Cells (PMID 15725397)
- manganese(III)-tetrakis(4-benzoic acid)porphyrin inhibits the reaction [linsidomine inhibits the reaction [the compound results in increased cell death]], in PC12 Cells (PMID 15725397)
- S-Nitroso-N-Acetylpenicillamine inhibits the reaction [the compound results in increased cell death], in PC12 Cells (PMID 15725397)
- the compound inhibits the reaction [methylmercuric chloride results in decreased cellular metabolic process], in Astrocytes, Cells, Cultured (PMID 31850806)
- the compound inhibits the reaction [Methylmercury Compounds results in decreased cellular metabolic process], in PC12 Cells (PMID 32461003)
- the compound inhibits the reaction [Methylmercury Compounds results in decreased cellular metabolic process], in Hepatocytes, Cell Line (PMID 32461003)
- the compound inhibits the reaction [[Botulinum Toxins, Type A results in increased cellular response to molecule of bacterial origin] which results in increased degradation of Botulinum Toxins, Type A], in Embryo, Mammalian, Cerebral Cortex, Neurons, Cells, Cultured (PMID 32088326)
- [leupeptin co-treated with the compound] inhibits the reaction [[Botulinum Toxins, Type A results in increased cellular response to molecule of bacterial origin] which results in increased degradation of Botulinum Toxins, Type A], in Embryo, Mammalian, Cerebral Cortex, Neurons, Cells, Cultured (PMID 32088326)
- the compound results in increased neuron death, in Cerebral Cortex, Neurons, Cells, Cultured (PMID 25461191)
- the compound results in decreased positive regulation of proteasomal protein catabolic process, in Cell-Free System (PMID 26961980)
- the compound results in decreased positive regulation of proteasomal ubiquitin-dependent protein catabolic process, in PC12 Cells (PMID 26598004)
- the compound results in increased positive regulation of transcription from RNA polymerase II promoter in response to oxidative stress, in PC12 Cells (PMID 26598004)
- the compound results in decreased proteasomal ubiquitin-independent protein catabolic process, in PC12 Cells (PMID 26598004)
- the compound inhibits the reaction [oxyphylla A results in increased protein catabolic process], in PC12 Cells (PMID 32489702)
- the compound promotes the reaction [linsidomine results in increased protein oxidation], in Myocytes, Cardiac, Cells, Cultured (PMID 28086193)
- the compound results in increased protein ubiquitination, in Cerebral Cortex, Neurons (PMID 19448625)
- the compound results in decreased regulation of mitochondrial membrane potential, in PC12 Cells (PMID 15725397)
- linsidomine inhibits the reaction [the compound results in decreased regulation of mitochondrial membrane potential], in PC12 Cells (PMID 15725397)

Compound: benzyloxycarbonylleucyl-leucyl-leucine aldehyde (MeSH C072553)
